Type: complex
Organism: Homo sapiens

Targets:
[this complex] up-regulates the activity of RNA Polymerase II (complex) by binding. PMID 20178742
[this complex] up-regulates the activity of TCEA1 by binding. PMID 20178742

Regulator: PAF1C
Identifier: SIGNOR-C471
Members: CDC73, CTR9, PAF1, LEO1, RTF1, WDR61